DDOH (cpd04043) in ModelSEED biochemistry

formula C14H12Cl2O, charge 0, mass 266.0; SMILES OCC(c1ccc(Cl)cc1)c1ccc(Cl)cc1; InChIKey ZVIDYKRNLNAXFT-UHFFFAOYSA-N

Synonyms: 2,2-Bis(4'-chlorophenyl)ethanol

KEGG C06639

Formed in:
- H2O + DDMS <=> H+ + Cl- + DDOH (rxn03774)
Consumed in:
- H2O + DDOH => 5 H+ + DDA (rxn03565)
- DDOH <=> H2O + DDNU (rxn03775)